SB 243213
Type: synthetic organic

Targets:
- 5-HT2A receptor [HTR2A] (antagonist; pKi 6.8; human; PMID 10737744)
- 5-HT2B receptor [HTR2B] (antagonist; pKi 7.0; human; PMID 10737744)
- 5-HT2C receptor [HTR2C] (antagonist; pEC50 9.0; human; PMID 10737744)